Palifermin (USAN/INN)
KEGG drug D05338
Also called: Kepivance (TN)

## Properties
* Formula: C729H1156N204O207S10
* Exact mass: 16400.3409
* Mol weight: 16410.90
* Type: Peptide
* Sequence: MSYDYMEGGD IRVRRLFCRT QWYLRIDKRG KVKGTQEMKN NYNIMEIRTV AVGIVAIKGV ESEFYLAMNK EGKLYAKKEC NEDCNFKELI LENHYNTYAS AKWTHNGGEM FVALNQKGIP VRGKKTKKEQ KTAHFLPMAI T

## Efficacy
* Anti-inflammatory (oral)

## Targets
* FGFR2 (CD332)

## Pathways of the targets
* Signaling pathways regulating pluripotency of stem cells (hsa04550)
* Regulation of actin cytoskeleton (hsa04810)

## Classification
* Anatomical Therapeutic Chemical (ATC) classification > V VARIOUS > V03 ALL OTHER THERAPEUTIC PRODUCTS > V03A ALL OTHER THERAPEUTIC PRODUCTS > V03AF Detoxifying agents for antineoplastic treatment > V03AF08 Palifermin
* USP drug classification > Antineoplastics > Antineoplastic Adjuncts/Mitigators > Palifermin
* Target-based classification of drugs > Protein kinases > Receptor tyrosine kinases (RTK) > FGFR family > FGFR2 (CD332)
* New drug approvals in the USA [br08319.html] > New molecular entities and new therapeutic biological products
* New drug approvals in the USA, Europe and Japan [br08328.html] > Approval dates by FDA, EMA and PMDA

## Comment
* Treatment of mucositis, Keratinocyte growth factor (KGF)
* ATC code: V03AF08
* Product: D05338<US>

## Cross-references
* CAS: 162394-19-6
* PubChem: 47207024
* J-GLOBAL: J2.317.269K
